# ACIAD1897 regulon

Organism: Acinetobacter sp. ADP1
Source: RegPrecise 3
Regulator type: Transcription factor
Size: 1 genes in 1 operons
Method: comparative genomics reconstruction; positions are relative to the first gene's start codon

Regulated operons:
Operon COG697
  Site: AACTGTATGGA-(8)-GCAGTACAGTT-(6)-AATTGTACTGC at -108 (score 13.1)
  COG697 (ACIAD1896): Permease of the drug/metabolite transporter (DMT) superfamily, COG697(RhaT)

Regulator family: GntR/MocR
Regulator locus tag: ACIAD1897
Regulog: ACIAD1897 - Moraxellaceae
